ARHGAP35, Rho GTPase activating protein 35 (Homo sapiens)
=========================================================

Lipid-related gene in the LIPID MAPS Proteome Database (LMP006023). Gene ID 2909. UniProt Q9NRY4.

Synonyms: GRF-1; GRLF1; P190-A; P190A; p190ARhoGAP; p190RhoGAP
Map Location: 19q13.3
Summary: The human glucocorticoid receptor DNA binding factor, which associates with the promoter region of the glucocorticoid receptor gene (hGR gene), is a repressor of glucocorticoid receptor transcription. The amino acid sequence deduced from the cDNA sequences show the presence of three sequence motifs characteristic of a zinc finger and one motif suggestive of a leucine zipper in which 1 cysteine is found instead of all leucines. The GRLF1 enhances the homologous down-regulation of wild-type hGR gene expression. Biochemical analysis suggests that GRLF1 interaction is sequence specific and that transcriptional efficacy of GRLF1 is regulated through its interaction with specific sequence motif. The level of expression is regulated by glucocorticoids. [provided by RefSeq, Jul 2008]
Function: Represses transcription of the glucocorticoid receptor by binding to the cis-acting regulatory sequence 5'- GAGAAAAGAAACTGGAGAAACTC-3'. May participate in the regulation of retinal development and degeneration. May transduce signals from p21-ras to the nucleus, acting via the ras GTPase-activating protein (GAP). May also act as a tumor suppressor.
Ptm: Phosphorylation of Tyr-1105 by PTK6 promotes the association with RASA1, inactivating RHOA while activating RAS. Phosphorylation at Tyr-308 by PDGFRA inhibits binding to GTF2I. {ECO
Similarity: Contains 1 Rho-GAP domain. {ECO
Similarity: Contains 4 FF domains.
Subcellular Location: Cytoplasm . Nucleus .
Subunit: Interacts with RASA1. Interacts with the general transcription factor GTF2I, the interaction sequesters GTF2I in the cytoplasm.
KEGG pathways: Focal adhesion; Leukocyte transendothelial migration; Platelet activation
GO function: DNA binding (TAS); GTP binding (IEA); Rho GTPase activator activity (TAS); transcription corepressor activity (TAS)
GO process: axon guidance (TAS); camera-type eye development (IEA); forebrain development (IEA); negative regulation of transcription, DNA-templated (IDA); negative regulation of vascular permeability (IEA); neural tube closure (IEA); positive regulation of Rho GTPase activity (TAS); regulation of cell shape (IEA); regulation of small GTPase mediated signal transduction (TAS); small GTPase mediated signal transduction (TAS); transcription, DNA-templated (TAS)
GO component: actin cytoskeleton (IEA); cytosol (TAS); nucleus (IC)
Domains: FF domain; P-loop containing nucleoside triphosphate hydrolase; Rho GTPase activation protein; Rho GTPase-activating protein domain; Small GTPase superfamily